Cytochrome b5 reductase 4 (gene CYB5R4, UniProt Q7L1T6, HMDBP07265, locus 6pter-q22.33); also called Flavohemoprotein b5/b5R, N-terminal cytochrome b5 and cytochrome b5 oxidoreductase domain-containing protein, b5+b5R, cb5/cb5R

Organism: Homo sapiens
EC: 1.6.2.2
Location: Endoplasmic reticulum
General function: Involved in heme binding
Specific function: NADH-cytochrome b5 reductase involved in endoplasmic reticulum stress response pathway. Plays a critical role in protecting pancreatic beta-cells against oxidant stress, possibly by protecting the cell from excess buildup of reactive oxygen species (ROS). Reduces a variety of substrates in vitro, such as cytochrome c, feericyanide and methemoglobin.
Domains: FAD_binding_6 (PF00970), NAD_binding_1 (PF00175), Cyt-b5 (PF00173), CS (PF04969)

Reactions:
NADH+ferricytochrome b5 = NAD+Hydrogen Ion + ferrocytochrome b5 (experimental data)

Associated metabolites:
FAD; Heme; NAD; NADH; Hydrogen Ion

Gene Ontology:
Biological process: detection of oxygen; response to antibiotic; generation of precursor metabolites and energy; glucose homeostasis; superoxide metabolic process; insulin secretion; cell development
Cellular component: perinuclear region of cytoplasm; endoplasmic reticulum
Function: iron ion binding; oxidoreductase activity; transition metal ion binding; catalytic activity; binding; metal ion binding; cation binding; heme binding; ion binding
Molecular function: metal ion binding; cytochrome-b5 reductase activity; NAD(P)H oxidase activity; heme binding
Process: oxidation reduction; metabolic process

References:
PMID 14574404, PMID 15489334, PMID 16959974, PMID 10611283, PMID 15504981, PMID 15131110